Enzyme class EC 1.17.99.-: Oxidoreductases > Acting on CH or CH2 groups > With other acceptors

Members:

- EC 1.17.99.1: Transferred entry: 1.17.9.1 (4-methylphenol dehydrogenase (hydroxylating))
- EC 1.17.99.2: ethylbenzene hydroxylase. ethylbenzene + A + H2O = (S)-1-phenylethanol + AH2
- EC 1.17.99.3: 3alpha,7alpha,12alpha-trihydroxy-5beta-cholestanoyl-CoA 24-hydroxylase. (25R)-3alpha,7alpha,12alpha-trihydroxy-5beta-cholestan-26-oyl-CoA + A + H2O = (24R,25R)-3alpha,7alpha,12alpha,24-tetrahydroxy-5beta-cholestan-26-oyl-CoA + AH2
- EC 1.17.99.4: uracil/thymine dehydrogenase. (1) uracil + A + H2O = barbiturate + AH2 + H(+). (2) thymine + A + H2O = 5-methylbarbiturate + AH2 + H(+)
- EC 1.17.99.5: Transferred entry: 1.1.1.395 (3alpha-hydroxybile acid CoA 3-dehydrogenase)
- EC 1.17.99.6: epoxyqueuosine reductase. epoxyqueuosine(34) in tRNA + AH2 = queuosine(34) in tRNA + A + H2O
- EC 1.17.99.7: Transferred entry: 1.17.98.4 (formate dehydrogenase (acceptor))
- EC 1.17.99.8: limonene dehydrogenase. (1) (4S)-limonene + A + H2O = (4S)-perillyl alcohol + AH2. (2) (4R)-limonene + A + H2O = (4R)-perillyl alcohol + AH2
- EC 1.17.99.9: heme a synthase. Fe(II)-heme o + 2 A + H2O = Fe(II)-heme a + 2 AH2
- EC 1.17.99.10: steroid C-25 hydroxylase. cholest-4-en-3-one + A + H2O = 25-hydroxycholest-4-en-3-one + AH2
- EC 1.17.99.11: 3-oxo-Delta(1)-steroid hydratase/dehydrogenase. a 3-oxo-Delta(1)-steroid + A + H2O = a steroid 1,3-dione + AH2
